Reaction: H(+) + 3,5-dibromo-4-hydroxybenzonitrile + H2O = 3,5-dibromo-4-hydroxybenzamide
Mass and charge balanced.
Compounds:
- H(+) (MNXM1; mnx:PROTON), H, charge 1, SMILES [H+]
- 3,5-dibromo-4-hydroxybenzonitrile (MNXM2933; chebi:58046), C7H2Br2NO, charge -1, SMILES N#CC1=CC(Br)=C([O-])C(Br)=C1
- H2O (WATER; mnx:WATER), H2O, charge 0, SMILES [H]O[H]
- 3,5-dibromo-4-hydroxybenzamide (MNXM36095; chebi:19896), C7H5Br2NO2, charge 0, SMILES NC(=O)C1=CC(Br)=C(O)C(Br)=C1

The same reaction in each source database:
- KEGG: Bromoxynil + H2O <=> 3,5-Dibromo-4-hydroxybenzamide
- ModelSEED: H2O + Bromoxynil = 3,5-Dibromo-4-hydroxybenzamide

Names: 3,5-dibromo-4-hydroxybenzamide hydro-lyase (nitrile-forming); R07780; nitrile hydratase
EC numbers: 4.2.1.84 (nitrile hydratase)
Source identifiers: KEGG R07780, ModelSEED rxn07594
MetaNetX MNXR111365
